14-methyl-trans-hexa-dec-2-enoyl-ACP (cpd11518) in ModelSEED biochemistry

formula C28H51N2O8PRS, charge -1, mass 607.0

Formed in:
- 14-methyl-3-hydroxy-hexa-decanoyl-ACP <=> H2O + 14-methyl-trans-hexa-dec-2-enoyl-ACP (rxn05381, EC 4.2.1.0)
Consumed in:
- NADPH + H+ + 14-methyl-trans-hexa-dec-2-enoyl-ACP <=> NADP + 14-methyl-hexa-decanoyl-ACP (rxn05382, EC 1.3.1.0)
- NADH + H+ + 14-methyl-trans-hexa-dec-2-enoyl-ACP <=> NAD + 14-methyl-hexa-decanoyl-ACP (rxn05438, EC 1.3.1.0)